Molecular mechanisms of ferroptosis
Food-derived compounds targeting ferroptosis for cancer therapy: from effects to mechanisms. Jin-Wei Zhao, et al. Front Oncol. 2025;15(NA). PMC12183059, F1

Molecular mechanisms of ferroptosis. (A). Lipid peroxidation (yellow arrow) and iron metabolism (black arrow). (B). Ferroptosis defence mechanisms. The principal ferroptosis related antioxidant defence mechanisms include the Xc–-GSH-GPX4 axis (blue arrow), the FSP1- CoQ10-NAD(P)H axis (red arrow), the Nrf2/ARE-GPX4 pathway (purple arrow), the P53 signalling pathway (green arrow), the mevalonate pathway (yellow arrow) and mitochondrial voltage-dependent anion channels (black arrow). The map was created using biorender

Text mining of the figure suggests these Homo sapiens genes: ADA, ACSL4, LPCAT3, LOX, STEAP3, HMOX1, SLC7A11, USP7, SLC3A2, GCLC, VDAC2, VDAC3, GSR, GPX4, KLHL27, KEAP1, SAT1, ALOX15
